ruvbl2 (ZFIN:ZDB-GENE-030109-1)
Organism: Danio rerio
Type: Gene Ontology causal activity model

Annotated activities:
- ruvbl2 has ATP hydrolysis activity [direct assay: PMID 12464178]
- ruvbl2 acts causally upstream of or within axonemal dynein complex assembly [mutant phenotype: PMID 23858445]
- ruvbl2 acts causally upstream of or within regulation of heart growth [mutant phenotype: PMID 12464178]
- ruvbl2 acts causally upstream of or within motile cilium assembly [genetic interaction: PMID 23858445]
- ruvbl2 acts causally upstream of or within epithelial cilium movement involved in extracellular fluid movement [mutant phenotype: PMID 23858445]
- ruvbl2 acts causally upstream of or within heart development [mutant phenotype: PMID 12464178]
- ruvbl2 acts causally upstream of or within negative regulation of DNA-templated transcription [direct assay: PMID 12464178]
- ruvbl2 acts causally upstream of or within digestive tract development [mutant phenotype: PMID 12464178]